RIIAD1 (Homo sapiens): relations recorded in Comparative Toxicogenomics Database
This database curates links between chemicals and genes. Its gene-to-gene pairs are inferred by rule, often only because both genes are linked to the same chemical, so the cited papers may not show a direct effect.

RIIAD1 has its expression controlled by DDIT4-AS1 [PMID 33656867].
RIIAD1 is affected by Arsenic [PMID 21291286]; Resveratrol [PMID 23557933]; aflatoxin B1 [PMID 21641981, 27153756, 30157460]; aldehyde [PMID 25014914]; benzo[a]pyrene [PMID 27901495, 30157460]; bisphenol A [PMID 33476716]; butanal [PMID 26079696]; cadmium atom [PMID 35301059]; clothianidin [PMID 31626844]; methyl methanesulfonate [PMID 23649840]; pentanal [PMID 26079696]; propanal [PMID 26079696]; valproic acid [PMID 19101580, 23179753, 25979313, 27188386, 28001369, 29154799].